Pathway: protein lipoylation via exogenous pathway
Organism: Mycoplasmoides genitalium (strain ATCC 33530 / DSM 19775 / NCTC 10195 / G37) (Mycoplasma genitalium)

Class: Protein modification

Sub-pathway: protein N(6)-(lipoyl)lysine from lipoate
Step 1 of 2: Probable lipoate-protein ligase A, gene lplA (MG270), UniProt P47512, EC 6.3.1.20
  L-lysyl-[lipoyl-carrier protein] + (R)-lipoate + ATP = N(6)-[(R)-lipoyl]-L-lysyl-[lipoyl-carrier protein] + AMP + diphosphate + H(+) [RHEA:49288]
  Location: Cytoplasm
Step 2 of 2: Probable lipoate-protein ligase A, gene lplA (MG270), UniProt P47512, EC 6.3.1.20
  L-lysyl-[lipoyl-carrier protein] + (R)-lipoate + ATP = N(6)-[(R)-lipoyl]-L-lysyl-[lipoyl-carrier protein] + AMP + diphosphate + H(+) [RHEA:49288]
  Location: Cytoplasm
